Tos-Phe-CH2Cl
KEGG compound C02088
Also called: TPCK; N-Tosyl-L-phenylalanyl chloromethyl ketone

[Properties]
  Formula: C17H18ClNO3S
  Exact mass: 351.0696
  Mol weight: 351.8477

[Cross-references]
  CAS: 402-71-1
  PubChem: 5173
  ChEBI: 9642
  ChEMBL: CHEMBL60718
  PDB-CCD: TQ8[PDBj]
  NIKKAJI: J59.695G
